EC 2.7.11.13: protein kinase C (BRENDA) (part 6 of 10)

Protein in Rattus norvegicus: Prkca (P05696) [Nishizuka 1988, Ono 1988a, Kikkawa 1987]; Prkcd (P09215) [Ueyama 2000, Kurkinen 2000, Pappa 1998, Garcia-Paramio 1998, Waraich 2008, Qvit 2016]; Prkcd (P09215), Prkce (P09216), Prkcz (P09217) [Ono 1988b, Ono 1987]; Prkcz (P09217) [Ono 1989, Lee 2008]; Pkn1 (Q63433) [Mukai 1994, Morrice 1994]; Prkch (Q64617) [Dekker 1992]; male sprague-dawley rats [Choi 2004]; male Wistar rats [Beltowski 2004, Helliwell 2003]; studied in [Barman 2004, Duran 2004, Ranganathan 2004, Beaudry 2006, Kim 2008, Fornes 2008, Dries 2008, Weng 2008, Jajoo 2008, Baldanzi 2010, Kwak 2010, Nakamura 2010, Hansson 2010, Parrales 2010, Jiang 2010, Leonard 2011, Martin 2012, Vargas-Lopes 2011, Williams 2015, Cole 2015]; Long-Evans rat pups, several isozymes [Yang 2003]; isozymes alpha, betaI, betaII, and gamma [Hung 2005]; Wistar rats [Geeraert 2003, Larsen 2004]; several isozymes [Ananthanarayanan 2003, Johnson 2005]; Wistar-Kyoto and spontaneously hypertensive rats [Tsuda 2003]; isozyme pKCalpha [Gu 2003]; Sprague-Dawley rats, several isozymes [Bayer 2003]; Ca2+-dependent isozyme [Mahmmoud 2007]; Sprague-Dawley rats [Curia 2007]; isozymes alpha, betaI, betaII, gamma, delta, epsilon, lambda, eta, theta, and zeta [Popp 2006]; Sprague-Dawley rats, isozyme PKCalpha [Villanueva-Garcia 2007]; isozyme PKCdelta [Saraiva 2006]; several PKC isozymes [Nawaratne 2006]; conventional, novel, and atypical isozyme types, overview [Sampson 2006]
Natural substrates and products in Rattus norvegicus: PKC deltaIII may show a dominant negative effect against PKC deltaI [Ueyama 2000]; ATP + serotonin N-acetyltransferase -> ADP + phosphorylated serotonin N-acetyltransferase (PKC regulates the activity and stability of serotonin N-acetyltransferase in vivo, recombinant enzyme expressed in COS-7 cells) [Choi 2004]; bidirectional regulation of renal cortical Na+,K+-ATPase by PKC [Beltowski 2004]; some PKC isozymes inhibit BKCa channel activity in pulmonary arterial smooth muscle via inhibition of cAMP-induced activation of the BKCa channel [Barman 2004]; PKC regulates Na,K-ATPase isozyme alpha1 specifically via isozyme-specific regions, while it has no effect on isozyme alpha3, overview [Duran 2004]; isozyme-specific and developmental stage-specific alterations in brain PKC following exposure to a polychlorinated biphenyl mixture [Yang 2003]; PKCgamma positively regulates P2X7 receptor-mediated calcium signalling in type-2 astrocytes, mechanism, overview [Hung 2005]; intestinal sugar absorption is regulated by phosphorylation and turnover of protein kinase C betaII mediated by phosphatidylinositol 3-kinase and mammalian target of rapamycin-dependent pathways, PKC betaII regulation and degradation control, overview [Helliwell 2003]; ATP + [low density lipoprotein receptor-related protein] -> ADP + phosphorylated [low density lipoprotein receptor-related protein] (involved in regulation of endocytosis and association with adaptor molecules, e.g. Shc, Dab1, or CED-6/GULP) [Ranganathan 2004]; regulation of amphetamine-stimulated dopamine efflux by PKCbetaII, overview [Johnson 2005]; PKC is involved in regulation of acetylcholine release in cholinergic nervous activity in the central nervous system in hypertension [Tsuda 2003]; alterations in PKC isoenzyme alpha, delta, and epsilon expression and autophosphorylation during the progression of pressure overload-induced left ventricular hypertrophy [Bayer 2003]; calcium-dependent protein kinase C activation occurs in acutely isolated neurons during oxygen and glucose deprivation [Larsen 2004]; ATP + Na,K-ATPase -> ADP + phosphorylated Na,K-ATPase [Mahmmoud 2007]; ATP + sodium channel -> ADP + phosphorylated sodium channel (PKC mediates inhibition of sodium channels and tetrodotoxin-sensitive transient sodium current by phosphorylation by topiramate, overview) [Curia 2007]; involvement of isozyme PKCalpha in the early action of angiotensin II type 2 effects on neurite outgrowth in NG108-15 cells, the angiotensin II type 2-receptor inhibits PKC alpha and p21ras activity, inhibition of PKCalpha is not directly involved in the Rap1-MEK-p42/p44mapk cascade, overview [Beaudry 2006]
Natural substrates and products in Rattus norvegicus: ATP + insulin receptor substrate 1 -> ADP + phosphorylated insulin receptor substrate 1 (phosphorylation of insulin receptor substrate proteins on serine residues is an important posttranslational modification that is linked to insulin resistance, overview) [Nawaratne 2006]; regulation of PKC isozyme expression, overview, specific PKC isozymes act as transducers and modulators of insulin signaling, the activation of PKC isozymes by insulin is modified by several effectors, signaling cascade, overview, isozyme PKCalpha might play a role in insulin resistance, overview, isozyme PKCepsilon forms signaling complexes with Raf-1 and ERK, isozyme PKCtheta inactivation prevents fat-induced defects in insulin signaling and glucose transport in skeletal muscle [Sampson 2006]; PKC plays a pivotal role in desensitization of P2Y1 receptors in RBA-2 astrocytes [Weng 2008]; pertussis toxin-B suppresses HIV-1 Tat-mediated apoptosis by reducing its activation of phospholipase C-beta through a PKC activation pathway [Jajoo 2008]; ATP + hyperpolarization-activated cyclic nucleotide-gated channel 1 protein -> ADP + phosphorylated hyperpolarization-activated cyclic nucleotide-gated channel 1 protein [Williams 2015]; ATP + a protein -> ADP + phosphorylated protein [Cole 2015]; ATP + pyruvate dehydrogenase kinase -> ADP + phosphorylated pyruvate dehydrogenase kinase [Qvit 2016]
Substrates and products in Rattus norvegicus: ATP + ribosomal protein S6-(229-239) peptide analogue -> ADP + phosphorylated ribosomal protein S6-(229-239) peptide analogue [Morrice 1994]; ATP + S6-(229-239) peptide -> ADP + phosphorylated S6-(229-239) peptide [Morrice 1994]; ATP + histone IIIS -> ADP + phosphorylated histone IIIS (poor substrate) [Dekker 1992]; ATP + serotonin N-acetyltransferase -> ADP + phosphorylated serotonin N-acetyltransferase (recombinant enzyme expressed in COS-7 cells, phosphorylation at Thr29) [Choi 2004]; ATP + histone III-SS -> ADP + phosphorylated histone III-SS (commercial substrate) [Ananthanarayanan 2003]; ATP + [low density lipoprotein receptor-related protein] -> ADP + phosphorylated [low density lipoprotein receptor-related protein] (i.e. LPR, phosphorylation of cytoplasmic domain serine and threonine residues) [Ranganathan 2004]; ATP + hematopoietic-specific G-protein Galpha15 -> ADP + phosphorylated hematopoietic-specific G-protein Galpha15 (recombinant substrate expressed in COS-7 cells, phosphorylation at Ser334, mutant G-protein Galpha15 S334A is inactive as substrate for PKC) [Gu 2003]; ATP + hematopoietic-specific G-protein Galpha15 peptide -> ADP + phosphorylated hematopoietic-specific G-protein Galpha15 peptide (the PKC phosphorylation site peptide sequence RKGSR includes Ser334) [Gu 2003]; ATP + hematopoietic-specific G-protein Galpha16 -> ADP + phosphorylated hematopoietic-specific G-protein Galpha16 (substrate from HL-60 cells, phosphorylation at Ser336, mutant G-protein Galpha16 S336A is inactive as substrate for PKC) [Gu 2003]; ATP + hematopoietic-specific G-protein Galpha16 peptide -> ADP + phosphorylated hematopoietic-specific G-protein Galpha16 peptide (the PKC phosphorylation site peptide sequence KKGARSRR includes Ser336) [Gu 2003]; phosphorylation by PKC is involved in regulation of hematopoietic-specific G-protein Galpha15 and Galpha16, deletion of the PKC phosphorylation site leads to inhibition of receptor-coupled phospholipase C activation [Gu 2003]; isozymes alpha, delta, and epsilon perform autophosphorylation [Bayer 2003]; ATP + histone -> ADP + phosphorylated histone (in presence of absence of phosphatidylserine-containing liposomes) [Mahmmoud 2007]; ATP + Na,K-ATPase -> ADP + phosphorylated Na,K-ATPase (substrate in membrane vesicles from the rectal gland of the spiny dog fish Squalus acanthias) [Mahmmoud 2007]; ATP + sodium channel -> ADP + phosphorylated sodium channel [Curia 2007]; ATP + Bcl-xL -> ADP + phosphorylated Bcl-xL (recombinant human substrate, recombinant isozyme PKCdelta) [Saraiva 2006]
Substrates and products in Rattus norvegicus: ATP + insulin receptor substrate 1 -> ADP + phosphorylated insulin receptor substrate 1 (a bona fide substrate for conventional isozymes PKCalpha, PKCzeta, and PKCdelta, phosphorylation of IRS1 at Ser24 in the N-terminal pleckstrin homology domain of IRS1, additionally isozyme PKCalpha is indirectly involved in Ser307 and Ser612 phosphorylation) [Nawaratne 2006]; ATP + Akt -> ADP + phosphorylated Akt (phosphorylation on Ser473 by isozyme PKCbetaII) [Sampson 2006]; ATP + insulin receptor -> ADP + phosphorylated insulin receptor (isozyme PKCalpha) [Sampson 2006]; ATP + IRS -> ADP + phosphorylated IRS (isozymes PKCalpha and PKCdelta, phosphorylation on Ser307) [Sampson 2006]; PKCbetaII specifically binds to beta-actin [Sampson 2006]; ATP + calcium-activated potassium channel alpha subunit Slo1 -> ADP + phosphorylated calcium-activated potassium channel alpha subunit Slo1 [Kim 2008]; ATP + glycine transporter 2 -> ADP + phosphorylated glycine transporter 2 [Fornes 2008]; ATP + insulin receptor substrate-1 -> ADP + phosphorylated insulin receptor substrate-1 [Lee 2008, Parrales 2010]; ATP + insulin receptor substrate-3 -> ADP + phosphorylated insulin receptor substrate-3 [Lee 2008]; ATP + insulin receptor substrate-4 -> ADP + phosphorylated insulin receptor substrate-4 [Lee 2008]; does not phosphorylate insulin receptor substrate-2 [Lee 2008]; ATP + insulin receptor substrate-1 -> ADP + phosphorylated insulin receptor substrate-1 (Ser357 of rat insulin receptor substrate-1 is a PKC-delta phosphorylation site) [Waraich 2008]; ATP + histone H1 -> ADP + phosphorylated histone H1 [Baldanzi 2010]; PKCepsilon associates with and inhibits activation of the mitochondrial permeability transition pore complex [Hansson 2010]; thrombin-induced cyclin D1expression requires the activation of conventional PKC isoforms [Parrales 2010]; ATP + histone -> ADP + phosphorylated histone [Jiang 2010]; ATP + LC3 -> ADP + phosphorylated LC3 [Jiang 2010]; ATP + RalB -> ADP + phosphorylated RalB (PKCalpha phosphorylates RalB on Ser-192 and Ser-198 in the hypervariable sequence and Ser-198 phosphorylation promotes activation of RalB and causes RalB relocalization from the plasma membrane to late endosomes) [Martin 2012]; ATP + serine racemase -> ADP + phosphorylated serine racemase [Vargas-Lopes 2011]
Cofactors in Rattus norvegicus: ATP [Choi 2004, Geeraert 2003, Helliwell 2003, Ananthanarayanan 2003, Ranganathan 2004, Gu 2003, Bayer 2003, Mahmmoud 2007, Curia 2007, Beaudry 2006, Saraiva 2006, Nawaratne 2006, Sampson 2006, Baldanzi 2010, Hansson 2010, Parrales 2010]
Metals and ions in Rattus norvegicus: Ca2+ [Choi 2004, Geeraert 2003, Ananthanarayanan 2003, Gu 2003, Beaudry 2006]; Mg2+ [Choi 2004, Ananthanarayanan 2003, Gu 2003, Curia 2007, Beaudry 2006, Saraiva 2006, Nawaratne 2006]; Ca2+ (PKC isozymes are divided into groups of calcium-independent and of calcium-dependent isozymes) [Johnson 2005]; Ca2+ (calcium-dependent PKC activation in acutely isolated neurons during oxygen and glucose deprivation, involved in PKC activity regulation during ischemia, overview) [Larsen 2004]; Ca2+ (stimulates the enzyme, binds to the regulatory domain of PKC, competes with effector curcumin, overview, no effect by cysteine) [Mahmmoud 2007]; Ca2+ (PKCalpha is a Ca2+-dependent isozyme) [Villanueva-Garcia 2007]; Ca2+ (activation mechanism) [Sampson 2006]; Ca2+ (dependent on) [Dries 2008]; Zn2+ (the C1 domain of PKC requires two Zn2+ ions for proper folding and stability) [Dries 2008]; Ca2+ (stimulates activity) [Baldanzi 2010]
Activators (+) in Rattus norvegicus: diacylglycerol (activity is dependent on) [Ono 1988b]; Phospholipid [Ono 1988b]; Phospholipid (activity is dependent on) [Ono 1988b]; diacylglycerol (independent of the presence of Ca2+ or diacylglycerol, when assayed with calf thymus H1 histone as a phosphate acceptor protein) [Ono 1989]; Phospholipid (significantly dependent on phospholipid when assayed with calf thymus H1 histone as a phosphate acceptor protein) [Ono 1989]; cardiolipin (activates) [Morrice 1994]; Phospholipid (dependent on) [Dekker 1992]; phorbol 12-myristate 13-acetate (activates PKC 4fold) [Choi 2004]; diacylglycerol [Beltowski 2004, Nawaratne 2006]; mezerein (stimulates classical, but not novel PKC isozymes) [Beltowski 2004]; phorbol 12,13-dibutyrate (activates PKC, activates Na+,K+-ATPase activity at low concentration, but inhibits it at high concentration) [Beltowski 2004]; phorbol 12-myristate 13-acetate [Beltowski 2004, Barman 2004, Duran 2004, Dries 2008, Weng 2008]; thymeleatoxin (activates Na+,K+-ATPase activity at low concentration, but inhibits it at high concentration) [Beltowski 2004]; thymeleatoxin [Barman 2004]; phorbol 12-myristate 13-acetate (mediates isozyme translocation) [Hung 2005]; F-actin, latrunculin B, and phalloidin do not modulate the initial steps of enzyme activation process in living nerve cells [Geeraert 2003]; phorbol 12-myristate 13-acetate and sugars activate PKC betaII activation and degradation via dephosphorylation and ubiquitinylation pathway [Helliwell 2003]; diacylglycerol (binds to the C1 domains of isozymes PKCalpha and PKCgamma, differential roles of C1A and C1B, overview) [Ananthanarayanan 2003]; activation mechanism of isozymes PKCalpha and PKCgamma [Ananthanarayanan 2003]; phorbol 12-myristate 13-acetate (binds to the C1 domains of isozymes PKCalpha and PKCgamma, differential roles of C1A and C1B, overview) [Ananthanarayanan 2003]; 12-O-tetradecanoylphorbol-13-acetate [Johnson 2005]; phosphatidylserine-diolein [Gu 2003]; 12-O-Tetradecanoylphorbol 13-acetate (activates PKC) [Mahmmoud 2007]; curcumin (inhibits or activates PKC dependent on Ca2+ and the presence of membranes or phosphatidylserine, respectively, in presence of phosphatidylserine curcumin activates PKC, in presence of membranes with phosphatidylserine the enzyme is inhibited, Ca2+ competes with curcumin at the regulatory domainbinding site, overview, effects on different isozymes, overview) [Mahmmoud 2007]; 1-oleoyl-2-acetyl-sn-glycerol [Curia 2007]
Activators (+) in Rattus norvegicus: Epidermal growth factor (EGF, activates isozyme PKCalpha in the fetal lung during signaling involved in lung maturation, overview) [Villanueva-Garcia 2007]; transforming growth factor alpha (TGFalpha, activates isozyme PKCalpha in the fetal lung during signaling involved in lung maturation, overview) [Villanueva-Garcia 2007]; no activation by C2 ceramide or chronic insulin treatment [Nawaratne 2006]; phorbol 12-myristate 13-acetate (stimulates IRS1 Ser24 phosphorylation in vivo) [Nawaratne 2006]; fatty acids (activation mechanism, isozyme PKCdelta is involved in fatty acid-induced hepatic insulin resistance) [Sampson 2006]; Insulin (activates PKC isozymes alpha, betaII, delta, and zeta in several cell types, activation mechanism, isozyme PKCdelta is involved in fatty acid-induced hepatic insulin resistance) [Sampson 2006]; palmitate (activates isozyme PKCtheta, but not isozymes PKCalpha and PKCepsilon) [Sampson 2006]; phosphatidylserine (activation mechanism) [Sampson 2006]; phorbol 12-myristate 13-acetate (potent activator) [Fornes 2008]; phorbol 12,13-dibutyrate [Jajoo 2008]; diacylglycerol (the membrane recruitment and activation of PKCdelta and PKCepsilon is fully dependent on their direct interaction with diacylglycerol generated by adenosine A2a receptor-induced activation of phospholipase C-gamma, through a mechanism requiring both Src and phosphatidylinositol 3-kinase activities) [Baldanzi 2010]; R59949 (increases isofom PKCdelta and PKCepsilon activities in both membrane and cytosolic fractions) [Baldanzi 2010]; zileuton (zileuton acts as a PKC delta activator, causing it to translocate from the cytosol to nucleus, the activation is inhibited by rottlerin) [Kwak 2010]; diacylglycerol (activates protein kinase C) [Nakamura 2010]; hydrogen peroxide [Hansson 2010]; phorbol 12-myristate-13-acetate (activation of protein kinase C significantly attenuates starvation- or rapamycin-induced LC3 processing. Activation of protein kinase C inhibits autophagy) [Jiang 2010]; phorbol 12,13-diacetate [Williams 2015]
Inhibitors (-) in Rattus norvegicus: GF109203X (specific inhibition of PKC) [Choi 2004]; GF109203X (inhibits classical and novel, but not atypical PKC isozymes) [Beltowski 2004]; GΓΆ-6976 (inhibits classical, but not novel and atypical PKC isozymes) [Beltowski 2004]; LY333531 (specific inhibition of PKCbeta) [Beltowski 2004]; phorbol 12,13-dibutyrate (activates Na+,K+-ATPase activity at low concentration, but inhibits it at high concentration, the inhibitory effect can be reversed by preincubation with ethoxyresorufin, 17-octadecynoic acid, wortmannin, LY294002, cytochlasin D, or latrunculin B) [Beltowski 2004]; staurosporine (inhibits all PKC isozymes) [Beltowski 2004]; thymeleatoxin (activates Na+,K+-ATPase activity at low concentration, but inhibits it at high concentration) [Beltowski 2004]; GΓΆ-6976 (selective inhibition of isozymes PKCalpha, PKCbeta, and PKC-my) [Barman 2004]; rottlerin (selective inhibition of isozyme PKCdelta) [Barman 2004]; GΓΆ 6976 [Hung 2005]; F-actin, latrunculin B, and phalloidin do not modulate the initial steps of enzyme activation process in living nerve cells [Geeraert 2003]; rapamycin and wortmannin inhibit PKC betaII turnover [Helliwell 2003]; Ro-32-0432 (strong inhibition) [Ranganathan 2004]; Gรถ-6976 (IC50 of 2.3-7.9 nM) [Johnson 2005]; LY379196 (highly specific for PKCbeta, inhibits amphetamine-stimulated dopamine efflux in striatum in vivo) [Johnson 2005]; rottlerin (specific for PKCdelta) [Johnson 2005]; H-7 (specific PKC inhibitor) [Tsuda 2003]; curcumin (inhibits or activates PKC dependent on Ca2+ and the presence of membranes or phosphatidylserine, respectively, in presence of phosphatidylserine curcumin activates PKC, in presence of membranes with phosphatidylserine the enzyme is inhibited, Ca2+ competes with curcumin at the regulatory domainbinding site, overview, effects on different isozymes, overview) [Mahmmoud 2007]; angiotensin II type 2-receptor (inhibits isozyme PKCalpha) [Beaudry 2006]; Gö6976 (inhibits classical isozymes) [Beaudry 2006]; Gรถ6976 (an inhibitor of isozymes cPKCalpha, -beta, and -my) [Nawaratne 2006]; Gรถ6983 (an inhibitor of isozyme PKCbeta, but not of PKCmy) [Nawaratne 2006]; rottlerin (a selective inhibitor of nPKCdelta and PKCtheta) [Nawaratne 2006]; CG53353 (inhibitor of isozyme PKCbetaII) [Sampson 2006]; GF109203X (specific inhibitor) [Fornes 2008]; GF109203X [Weng 2008]; Go6979 [Weng 2008]; cheletrytrine (complete inhibition at 0.05 mM) [Baldanzi 2010]; rottlerin (PKC delta-specific inhibitor) [Kwak 2010]
Inhibitors (-) in Rattus norvegicus: Ro 31-8220 (i.e., 2-[1-[3-(amidinothio)propyl]-1H-indol-3-yl]-3-(1-methylindol-3-yl)-maleimide) [Nakamura 2010]; Ro318220 [Hansson 2010]; Ro-32-0432 (conventional PKC inhibitor) [Parrales 2010]; bisindolylmaleimide I (PKC inhibitors induce LC3 processing and autophagosome formation. Inhibition of protein kinase C increased autophagy) [Jiang 2010]; rottlerin (PKC inhibitors induce LC3 processing and autophagosome formation. Inhibition of protein kinase C increased autophagy) [Jiang 2010]; ALSTER (psi pyruvate dehydrogenase kinase peptide, selective inhibitor of deltaPKC-mediated pyruvate dehydrogenase kinase phosphorylation) [Qvit 2016]; YGRKKRRQRRR-GSG-ALSTER (psi pyruvate dehydrogenase kinase 1 peptide, inhibits the phosphorylation of pyruvate dehydrogenase kinase but not the phosphorylation of HSP, MARCKS, STAT, GAPDH, and troponin I) [Qvit 2016]
IC50 in Rattus norvegicus: 0.0000023-0.0000079 mM for Gรถ-6976 (IC50 of 2.3-7.9 nM) [Johnson 2005]
KM in Rattus norvegicus: 0.0036 mM for S6-(229-239) peptide (enzyme activated by cardiolipin) [Morrice 1994]; binding kinetics of phorbol 12-myristate 13-acetate and diacylglycerol [Ananthanarayanan 2003]
Function in Rattus norvegicus: physiological function (activation of protein kinase C significantly attenuates starvation- or rapamycin-induced LC3 processing. The formation of autophagosomes in response to starvation or rapamycin is blocked by PKC activators. PKC inhibitors dramatically induce LC3 processing and autophagosome formation) [Jiang 2010]; physiological function (phosphorylation of RalB by PKCalpha is critical for RalB-mediated vesicle trafficking and exocytosis) [Martin 2012]; metabolism (PKC activity controls serine racemase phosphorylation and D-serine levels both in vitro and in vivo) [Vargas-Lopes 2011]; physiological function (the enzyme activity modulates HCN1 channel phosphorylation and HCN1 surface expression) [Williams 2015]; physiological function (pyruvate dehydrogenase kinase phosphorylation alone is critical for delta protein kinase C mediated injury by heart attack) [Qvit 2016]
Expression in Rattus norvegicus: up-regulated (mitochondrial reactive oxygen species production activates PKCepsilon) [Hansson 2010]
Localisation in Rattus norvegicus: cytoplasm [Ueyama 2000, Morrice 1994, Geeraert 2003, Baldanzi 2010]; cytosol (stimulation by phorbol ester causes weak translocation of deltaIII-GFP from the cytosol to the plasma membrane) [Ueyama 2000]; plasma membrane (stimulation by phorbol ester causes weak translocation of deltaIII-GFP from the cytosol to the plasma membrane) [Ueyama 2000]; plasma membrane [Duran 2004, Hung 2005, Geeraert 2003]; cytosol (isozyme epsilon, gamma, and alpha) [Yang 2003]; membrane (isozyme epsilon, gamma, and alpha) [Yang 2003]; subcellular distribution of isozymes in brain regions during development [Yang 2003]; phorbol 12-myristate 13-acetate-mediated translocation of isozymes alpha, betaI, betaII, and gamma [Hung 2005]; membrane [Geeraert 2003, Johnson 2005, Villanueva-Garcia 2007, Baldanzi 2010]; PKC is translocated from cytoplasm to membrane upon stimulation, latrunculin B does not influence enzyme localization [Geeraert 2003]; membrane (jejunal brush border membrane) [Helliwell 2003]; membrane (cellular membrane translocation mechanism of isozyme PKCalpha and PKCgamma) [Ananthanarayanan 2003]; cytosol [Popp 2006, Villanueva-Garcia 2007, Kwak 2010]; analysis of subcellular distribution of isozymes in rat cerebellum, overview [Popp 2006]; particle-bound [Popp 2006]; soluble [Beaudry 2006]; subcellular distribution of isozymes PKCalpha, PKCepsilon, PKCmy, and PKCzeta [Villanueva-Garcia 2007]; nucleus [Kwak 2010]; mitochondrial membrane [Hansson 2010]

References:
[Nishizuka 1988] Nishizuka, Y. The molecular heterogeneity of protein kinase C and its implications for cellular regulation (1988), Nature, 334, 661-665.
[Ono 1988a] Ono, Y.; Fujii, T.; Igarashi, K.; Kikkawa, U.; Ogita, K.; Nishizuka, Y. Nucleotide sequences of cDNAs for alpha and gamma subspecies of rat brain protein kinase C (1988), Nucleic Acids Res., 16, 5199-5200.
[Kikkawa 1987] Kikkawa, U.; Ogita, K.; Ono, Y.; Asaoka, Y.; Shearman, M.S.; Fujii, T.; Ase, K.; Sekiguchi, K.; Igarashi, K.; Nishizuka, Y. The common structure and activities of four subspecies of rat brain protein kinase C family (1987), FEBS Lett., 223, 212-216.
[Ueyama 2000] Ueyama, T.; Ren, Y.; Ohmori, S.; Sakai, K.; Tamaki, N.; Saito, N. cDNA cloning of an alternative splicing variant of protein kinase C delta (PKC deltaIII), a new truncated form of PKCdelta, in rats (2000), Biochem. Biophys. Res. Commun., 269, 557-563.
[Kurkinen 2000] Kurkinen, K.M.; Keinanen, R.A.; Karhu, R.; Koistinaho, J. Genomic structure and chromosomal localization of the rat protein kinase Cdelta-gene (2000), Gene, 242, 115-123.
[Pappa 1998] Pappa, H.; Murray-Rust, J.; Dekker, L.V.; Parker, P.J.; McDonald, N.Q. Crystal structure of the C2 domain from protein kinase C-delta (1998), Structure, 6, 885-894.
[Garcia-Paramio 1998] Garcia-Paramio, P.; Cabrerizo, Y.; Bornancin, F.; Parker, P.J. The broad specificity of dominant inhibitory protein kinase C mutants infers a common step in phosphorylation (1998), Biochem. J., 333, 631-636.
[Ono 1988b] Ono, Y.; Fujii, T.; Ogita, K.; Kikkawa, U.; Igarashi, K.; Nishizuka, Y. The structure, expression, and properties of additional members of the protein kinase C family (1988), J. Biol. Chem., 263, 6927-6932.
[Ono 1987] Ono, Y.; Fujii, T.; Ogita, K.; Kikkawa, U.; Igarashi, K.; Nishizuka, Y. Identification of three additional members of rat protein kinase C family: delta-, epsilon- and zeta-subspecies (1987), FEBS Lett., 226, 125-128.
[Ono 1989] Ono, Y.; Fujii, T.; Ogita, K.; Kikkawa, U.; Igarashi, K.; Nishizuka, Y. Protein kinase C zeta subspecies from rat brain: its structure, expression, and properties (1989), Proc. Natl. Acad. Sci. USA, 86, 3099-3103.
[Mukai 1994] Mukai, H.; Ono, Y. A novel protein kinase with leucine zipper-like sequences: its catalytic domain is highly homologous to that of protein kinase C (1994), Biochem. Biophys. Res. Commun., 199, 897-904.
[Morrice 1994] Morrice, N.A.; Gabrielli, B.; Kemp, B.E.; Wettenhall, R.E. A cardiolipin-activated protein kinase from rat liver structurally distinct from the protein kinases C (1994), J. Biol. Chem., 269, 20040-20046.
[Dekker 1992] Dekker, L.V.; Parker, P.J.; McIntyre, P. Biochemical properties of rat protein kinase C-eta expressed in COS cells (1992), FEBS Lett., 312, 195-199.
[Choi 2004] Choi, B.H.; Chae, H.D.; Park, T.J.; Oh, J.; Lim, J.; Kang, S.S.; Ha, H.; Kim, K.T. Protein kinase C regulates the activity and stability of serotonin N-acetyltransferase (2004), J. Neurochem., 90, 442-454.
[Beltowski 2004] Beltowski, J.; Marciniak, A.; Jamroz-Wisniewska, A.; Borkowska, E.; Wojcicka, G. Bidirectional regulation of renal cortical Na+,K+-ATPase by protein kinase C (2004), Acta Biochim. Pol., 51, 757-772.
[Barman 2004] Barman, S.A.; Zhu, S.; White, R.E. Protein kinase C inhibits BKCa channel activity in pulmonary arterial smooth muscle (2004), Am. J. Physiol., 286, L149-155.
[Duran 2004] Duran, M.J.; Pierre, S.V.; Carr, D.L.; Pressley, T.A. The isoform-specific region of the Na,K-ATPase catalytic subunit: role in enzyme kinetics and regulation by protein kinase C (2004), Biochemistry, 43, 16174-16183.
[Yang 2003] Yang, J.H.; Derr-Yellin, E.C.; Kodavanti, P.R. Alterations in brain protein kinase C isoforms following developmental exposure to a polychlorinated biphenyl mixture (2003), Brain Res. Mol. Brain Res., 111, 123-135.
[Hung 2005] Hung, A.C.; Chu, Y.J.; Lin, Y.H.; Weng, J.Y.; Chen, H.B.; Au, Y.C.; Sun, S.H. Roles of protein kinase C in regulation of P2X7 receptor-mediated calcium signalling of cultured type-2 astrocyte cell line, RBA-2 (2005), Cell. Signal., 17, 1384-1396.
[Geeraert 2003] Geeraert, V.; Dupont, J.L.; Grant, N.J.; Huvet, C.; Chasserot-Golaz, S.; Janoshazi, A.; Procksch, O.; de Barry, J. F-actin does not modulate the initial steps of the protein kinase C activation process in living nerve cells (2003), Exp. Cell Res., 289, 222-236.
[Helliwell 2003] Helliwell, P.A.; Rumsby, M.G.; Kellett, G.L. Intestinal sugar absorption is regulated by phosphorylation and turnover of protein kinase C betaII mediated by phosphatidylinositol 3-kinase- and mammalian target of rapamycin-dependent pathways (2003), J. Biol. Chem., 278, 28644-28650.
[Ananthanarayanan 2003] Ananthanarayanan, B.; Stahelin, R.V.; Digman, M.A.; Cho, W. Activation mechanisms of conventional protein kinase C isoforms are determined by the ligand affinity and conformational flexibility of their C1 domains (2003), J. Biol. Chem., 278, 46886-46894.
[Ranganathan 2004] Ranganathan, S.; Liu, C.X.; Migliorini, M.M.; Von Arnim, C.A.; Peltan, I.D.; Mikhailenko, I.; Hyman, B.T.; Strickland, D.K. Serine and threonine phosphorylation of the low density lipoprotein receptor-related protein by protein kinase Calpha regulates endocytosis and association with adaptor molecules (2004), J. Biol. Chem., 279, 40536-40544.
[Johnson 2005] Johnson, L.A.; Guptaroy, B.; Lund, D.; Shamban, S.; Gnegy, M.E. Regulation of amphetamine-stimulated dopamine efflux by protein kinase C beta (2005), J. Biol. Chem., 280, 10914-10919.
[Tsuda 2003] Tsuda, K.; Tsuda, S.; Nishio, I. Role of protein kinase C in the regulation of acetylcholine release in the central nervous system of spontaneously hypertensive rats (2003), J. Cardiovasc. Pharmacol., 41 Suppl 1, S57-60.
[Gu 2003] Gu, J.L.; Lu, W.; Xia, C.; Wu, X.; Liu, M. Regulation of hematopoietic-specific G-protein Galpha15 and Galpha16 by protein kinase C (2003), J. Cell. Biochem., 88, 1101-1111.
[Bayer 2003] Bayer, A.L.; Heidkamp, M.C.; Patel, N.; Porter, M.; Engman, S.; Samarel, A.M. Alterations in protein kinase C isoenzyme expression and autophosphorylation during the progression of pressure overload-induced left ventricular hypertrophy (2003), Mol. Cell. Biochem., 242, 145-152.
[Larsen 2004] Larsen, G.A.; Berg-Johnsen, J.; Moe, M.C.; Vinje, M.L. Calcium-dependent protein kinase C activation in acutely isolated neurons during oxygen and glucose deprivation (2004), Neurochem. Res., 29, 1931-1937.
[Mahmmoud 2007] Mahmmoud, Y.A. Modulation of protein kinase C by curcumin; inhibition and activation switched by calcium ions (2007), Br. J. Pharmacol., 150, 200-208.
[Curia 2007] Curia, G.; Aracri, P.; Colombo, E.; Scalmani, P.; Mantegazza, M.; Avanzini, G.; Franceschetti, S. Phosphorylation of sodium channels mediated by protein kinase-C modulates inhibition by topiramate of tetrodotoxin-sensitive transient sodium current (2007), Br. J. Pharmacol., 150, 792-797.
[Popp 2006] Popp, R.L.; Velasquez, O.; Bland, J.; Hughes, P. Characterization of protein kinase C isoforms in primary cultured cerebellar granule cells (2006), Brain Res., 1083, 70-84.
[Beaudry 2006] Beaudry, H.; Gendron, L.; Guimond, M.O.; Payet, M.D.; Gallo-Payet, N. Involvement of protein kinase C alpha (PKC alpha) in the early action of angiotensin II type 2 (AT2) effects on neurite outgrowth in NG108-15 cells: AT2-receptor inhibits PKC alpha and p21ras activity (2006), Endocrinology, 147, 4263-4272.
[Villanueva-Garcia 2007] Villanueva-Garcia, D.; Wang, K.T.; Nielsen, H.C.; Ramadurai, S.M. Expression of specific protein kinase C (PKC) isoforms and ligand-specific activation of PKCalpha in late gestation fetal lung (2007), Exp. Lung Res., 33, 185-196.
[Saraiva 2006] Saraiva, L.; Silva, R.D.; Pereira, G.; Goncalves, J.; Corte-Real, M. Specific modulation of apoptosis and Bcl-xL phosphorylation in yeast by distinct mammalian protein kinase C isoforms (2006), J. Cell Sci., 119, 3171-3181.
[Nawaratne 2006] Nawaratne, R.; Gray, A.; Jorgensen, C.H.; Downes, C.P.; Siddle, K.; Sethi, J.K. Regulation of insulin receptor substrate 1 pleckstrin homology domain by protein kinase C: role of serine 24 phosphorylation (2006), Mol. Endocrinol., 20, 1838-1852.
[Sampson 2006] Sampson, S.R.; Cooper, D.R. Specific protein kinase C isoforms as transducers and modulators of insulin signaling (2006), Mol. Genet. Metab., 89, 32-47.
[Kim 2008] Kim, J.Y.; Park, C.S. Potentiation of large-conductance calcium-activated potassium (BK(Ca)) channels by a specific isoform of protein kinase C (2008), Biochem. Biophys. Res. Commun., 365, 459-465.
[Fornes 2008] Fornes, A.; Nunez, E.; Alonso-Torres, P.; Aragon, C.; Lopez-Corcuera, B. Trafficking properties and activity regulation of the neuronal glycine transporter GLYT2 by protein kinase C (2008), Biochem. J., 412, 495-506.
[Lee 2008] Lee, S.; Lynn, E.G.; Kim, J.A.; Quon, M.J. Protein kinase C-zeta phosphorylates insulin receptor substrate-1, -3, and -4 but not -2: isoform specific determinants of specificity in insulin signaling (2008), Endocrinology, 149, 2451-2458.
[Waraich 2008] Waraich, R.S.; Weigert, C.; Kalbacher, H.; Hennige, A.M.; Lutz, S.Z.; Haering, H.U.; Schleicher, E.D.; Voelter, W.; Lehmann, R. Phosphorylation of Ser357 of rat insulin receptor substrate-1 mediates adverse effects of protein kinase C-delta on insulin action in skeletal muscle cells (2008), J. Biol. Chem., 283, 11226-11233.
[Dries 2008] Dries, D.R.; Newton, A.C. Kinetic analysis of the interaction of the C1 domain of protein kinase C with lipid membranes by stopped-flow spectroscopy (2008), J. Biol. Chem., 283, 7885-7893.
[Weng 2008] Weng, J.Y.; Hsu, T.T.; Sun, S.H. Functional characterization of P2Y1 versus P2X receptors in RBA-2 astrocytes: elucidate the roles of ATP release and protein kinase C (2008), J. Cell. Biochem., 104, 554-567.
[Jajoo 2008] Jajoo, S.; Mukherjea, D.; Brewer, G.J.; Ramkumar, V. Pertussis toxin B-oligomer suppresses human immunodeficiency virus-1 Tat-induced neuronal apoptosis through feedback inhibition of phospholipase C-beta by protein kinase C (2008), Neuroscience, 151, 525-532.
[Baldanzi 2010] Baldanzi, G.; Alchera, E.; Imarisio, C.; Gaggianesi, M.; Dal Ponte, C.; Nitti, M.; Domenicotti, C.; van Blitterswijk, W.J.; Albano, E.; Graziani, A.; Carini, R. Negative regulation of diacylglycerol kinase theta mediates adenosine-dependent hepatocyte preconditioning (2010), Cell Death Differ., 17, 1059-1068.
[Kwak 2010] Kwak, H.J.; Park, K.M.; Choi, H.E.; Lim, H.J.; Park, J.H.; Park, H.Y. The cardioprotective effects of zileuton, a 5-lipoxygenase inhibitor, are mediated by COX-2 via activation of PKC delta (2010), Cell. Signal., 22, 80-87.
[Nakamura 2010] Nakamura, K.; Yokotani, K. Presynaptic BK type Ca(2+)-activated K(+) channels are involved in prostanoid TP receptor-mediated inhibition of noradrenaline release from the rat gastric sympathetic nerves (2010), Eur. J. Pharmacol., 629, 111-117.
[Hansson 2010] Hansson, M.J.; Morota, S.; Teilum, M.; Mattiasson, G.; Uchino, H.; Elmer, E. Increased potassium conductance of brain mitochondria induces resistance to permeability transition by enhancing matrix volume (2010), J. Biol. Chem., 285, 741-750.
[Parrales 2010] Parrales, A.; Palma-Nicolas, J.P.; Lopez, E.; Lopez-Colome, A.M. Thrombin stimulates RPE cell proliferation by promoting c-Fos-mediated cyclin D1 expression (2010), J. Cell. Physiol., 222, 302-312.
[Jiang 2010] Jiang, H.; Cheng, D.; Liu, W.; Peng, J.; Feng, J. Protein kinase C inhibits autophagy and phosphorylates LC3 (2010), Biochem. Biophys. Res. Commun., 395, 471-476.
[Leonard 2011] Leonard, T.A.; Rozycki, B.; Saidi, L.F.; Hummer, G.; Hurley, J.H. Crystal structure and allosteric activation of protein kinase C betaII (2011), Cell, 144, 55-66.
[Martin 2012] Martin, T.D.; Mitin, N.; Cox, A.D.; Yeh, J.J.; Der, C.J. Phosphorylation by protein kinase Calpha regulates RalB small GTPase protein activation, subcellular localization, and effector utilization (2012), J. Biol. Chem., 287, 14827-14836.
[Vargas-Lopes 2011] Vargas-Lopes, C.; Madeira, C.; Kahn, S.A.; Albino do Couto, I.; Bado, P.; Houzel, J.C.; De Miranda, J.; de Freitas, M.S.; Ferreira, S.T.; Panizzutti, R. Protein kinase C activity regulates D-serine availability in the brain (2011), J. Neurochem., 116, 281-290.
[Williams 2015] Williams, A.D.; Jung, S.; Poolos, N.P. Protein kinase C bidirectionally modulates Ih and hyperpolarization-activated cyclic nucleotide-gated (HCN) channel surface expression in hippocampal pyramidal neurons (2015), J. Physiol., 593, 2779-2792.
[Cole 2015] Cole, T.R.; Igumenova, T.I. Expression and purification of the N-terminal regulatory domain of protein kinase C for biophysical studies (2015), Protein Expr. Purif., 110, 14-21.
[Qvit 2016] Qvit, N.; Disatnik, M.H.; Sho, E.; Mochly-Rosen, D. Selective phosphorylation inhibitor of delta protein kinase C-pyruvate dehydrogenase kinase protein-protein interactions Application for myocardial injury in vivo (2016), J. Am. Chem. Soc., 138, 7626-7635 .